Glycan: (Gal)2 (GlcNAc)2 (LFuc)2
KEGG glycan G06576

Properties:
* Mass: 1041
* Composition: (Gal)2 (GlcNAc)2 (LFuc)2

Cross-references:
* CCSD
* GlyTouCan: G85578VB
* JCGGDB: JCGG-STR012564
